An enzyme

## Reaction
- geranyl diphosphate = (-)-beta-pinene + diphosphate

## Reactions in KEGG
- Geranyl diphosphate <=> (-)-beta-Pinene + Diphosphate (R05766)

## Substrates
- geranyl diphosphate

## Products
- (-)-beta-pinene; diphosphate

## Pathways
- Monoterpenoid biosynthesis (map00902)
- Biosynthesis of secondary metabolites (map01110)

Name of this enzyme: (-)-beta-pinene synthase
EC 4.2.3.120
Class: Lyases > Carbon-oxygen lyases > Acting on phosphates
Systematic name: geranyl-diphosphate diphosphate-lyase [cyclizing, (-)-beta-pinene-forming]
Also called: beta-geraniolene synthase; (-)-(1S,5S)-pinene synthase; geranyldiphosphate diphosphate lyase (pinene forming)

## Comment
- Cyclase II of Salvia officinalis (sage) produces about equal parts (-)-alpha-pinene, (-)-beta-pinene and (-)-camphene, plus traces of other monoterpenoids. The enzyme, which requires Mg2+ (preferred to Mn2+), can also use (3S)-Linalyl diphosphate (preferred to (3R)-linalyl diphosphate) [1-4]. The enzyme from Abies grandis (grand fir) produces roughly equal parts of (-)-alpha-pinene and (-)-beta-pinene [6-9]. Cyclase IV from Pinus contorta (lodgepole pine) produces 63% (-)-beta-pinene, 26% 3-carene, and traces of alpha-pinene [10]. Synthase III from Pinus taeda (loblolly pine) forms (-)-beta-pinene with traces of alpha-pinene and requires Mn2+ and K+ (Mg2+ is ineffective) [11]. A cloned enzyme from Artemisia annua (sweet wormwood) gave (-)-beta-pinene with traces of (-)-alpha-pinene [5]. The enzyme from Picea sitchensis (Sika spruce) forms 30% (-)-beta-pinene and 70% (-)-alpha-pinene [12]. See also EC 4.2.3.119, (-)-alpha-pinene synthase, EC 4.2.3.117, (-)-camphene synthase, and EC 4.2.3.107 (+)-3-carene synthase.

## Orthologs
- (-)-alpha/(-)-beta-pinene synthase (AG3, K07384)
- (-)-beta-pinene synthase (QH6, K22050)

## History
- EC 4.2.3.120 created 2012

## References
- Croteau RB et al. Isotopically sensitive branching in the formation of cyclic monoterpenes: proof that (-)-alpha-pinene and (-)-beta-pinene are synthesized by the same monoterpene cyclase via deprotonation of a common intermediate. Biochemistry 26:5383-9 (1987) PMID:3314988
- Croteau R and Satterwhite DM. Biosynthesis of monoterpenes. Stereochemical implications of acyclic and monocyclic olefin formation by (+)- and (-)-pinene cyclases from sage. J Biol Chem 264:15309-15 (1989) PMID:2768265
- Croteau R et al. Biosynthesis of monoterpenes. Enantioselectivity in the enzymatic cyclization of  (+)- and (-)-linalyl pyrophosphate to (+)- and (-)-pinene and (+)- and (-)-camphene. J Biol Chem 263:10063-71 (1988) PMID:3392006
- Pyun HJ et al. Stereochemistry of the proton elimination in the formation of (+)- and (-)-alpha-pinene by monoterpene cyclases from sage (Salvia officinalis). Arch Biochem Biophys 308:488-96 (1994) PMID:8109979
- Lu S et al. Cloning and functional characterization of a beta-pinene synthase from Artemisia annua that shows a circadian pattern of expression. Plant Physiol 130:477-86 (2002) PMID:12226526
- Gijzen M et al. Characterization of the constitutive and wound-inducible monoterpene cyclases of grand fir (Abies grandis). Arch Biochem Biophys 289:267-73 (1991) PMID:1898071
- Lewinsohn E et al. Wound-inducible pinene cyclase from grand fir: purification, characterization, and renaturation after SDS-PAGE. Arch Biochem Biophys 293:167-73 (1992) PMID:1731633
- Bohlmann J et al. Monoterpene synthases from grand fir (Abies grandis). cDNA isolation, characterization, and functional expression of myrcene synthase, (-)-(4S)-limonene synthase, and (-)-(1S,5S)-pinene synthase. J Biol Chem 272:21784-92 (1997) PMID:9268308
- Hyatt DC and Croteau R. Mutational analysis of a monoterpene synthase reaction: altered catalysis through directed mutagenesis of (-)-pinene synthase from Abies grandis. Arch Biochem Biophys 439:222-33 (2005) PMID:15978541
- Savage TJ et al. Monoterpene synthases from gymnosperms and angiosperms: stereospecificity and inactivation by cysteinyl- and arginyl-directed modifying reagents. Arch Biochem Biophys 320:257-65 (1995) PMID:7625832
- Phillips MA et al. Monoterpene synthases of loblolly pine (Pinus taeda) produce pinene isomers and enantiomers. Arch Biochem Biophys 372:197-204 (1999) PMID:10562434
- McKay SA et al. Insect attack and wounding induce traumatic resin duct development and gene expression of (-)-pinene synthase in Sitka spruce. Plant Physiol 133:368-78 (2003) PMID:12970502
